Reaction: Acetyl-CoA + 2-Aminofluorene <-> Coenzyme A + 2-Acetamidofluorene (SABIO-RK)

Homo sapiens: arylamine N-acetyltransferase (EC 2.3.1.5).
  Acetyl-CoA + 2-Aminofluorene => 2-Acetamidofluorene + Coenzyme A; rate law Michaelis-Menten; 37 °C; concentration(2-Aminofluorene) 5.625e-06 to 9e-05 M, Km(2-Aminofluorene) 2.37e-06 ± 8.37e-08 M
  2-Aminofluorene + Acetyl-CoA => Coenzyme A + 2-Acetamidofluorene; rate law Noncompetitive inhibition; 37 °C; concentration(2-Aminofluorene) 5.625e-06 to 9e-05 M, Km(2-Aminofluorene) 2.22e-06 ± 9.05e-08 M, concentration(Solanine) 2e-06 M
  Acetyl-CoA + 2-Aminofluorene => Coenzyme A + 2-Acetamidofluorene; rate law Michaelis-Menten; pH 7.5, 37 °C; Vmax 4.25e-14 ± 3.2e-16 mol s^-1 g^-1, concentration(Acetyl-CoA) 0.00045 M, Km(2-Aminofluorene) 8.95e-06 ± 2.61e-07 M, concentration(2-Aminofluorene) 2.045e-05 to 0.0003272 M
  Acetyl-CoA + 2-Aminofluorene => 2-Acetamidofluorene + Coenzyme A; rate law Noncompetitive inhibition; pH 7.5, 37 °C; concentration(Acetyl-CoA) 0.00045 M, Vmax 4.05e-14 ± 2.2e-16 mol s^-1 g^-1, Km(2-Aminofluorene) 9.48e-06 ± 3.63e-07 M, concentration(2-Aminofluorene) 2.045e-05 to 0.0003272 M, concentration(Solanine) 2e-06 M